L-histidine degradation into L-glutamate in Pseudomonas syringae pv. syringae (strain B728a)

Class: Amino-acid degradation

Sub-pathway: N-formimidoyl-L-glutamate from L-histidine
Step 2 of 3: Urocanate hydratase, gene hutU (Psyr_4828), UniProt Q4ZLW7, EC 4.2.1.49
  4-imidazolone-5-propanoate = trans-urocanate + H2O [RHEA:13101]
  Cofactors: NAD(+)
  Location: Cytoplasm
  Evidence for the pathway: by sequence model
Step 3 of 3: Imidazolonepropionase, gene hutI (Psyr_4835), UniProt Q4ZLW0, EC 3.5.2.7
  4-imidazolone-5-propanoate + H2O = N-formimidoyl-L-glutamate [RHEA:23660]
  Cofactors: Zn(2+), Fe(3+)
  Location: Cytoplasm
  Evidence for the pathway: by sequence model
